FATE1 (fetal and adult testis expressed 1)
Signalling relations curated in SPIKE. Organism: Homo sapiens.

Interacts with: TRAF2 (IP) [PMID 16189514, 16713569]; TBP (IP) [PMID 16713569]; USHBP1 (IP) [PMID 16189514, 16713569]; RNF183 (IP) [PMID 16189514, 16713569]; EMD (IP) [PMID 16189514, 16713569]